MNXR104850: Threonine mitochondrial transport via proton symport

Reaction: PMF [side 1] + L-threonine [side 1] = PMF [side 2] + L-threonine [side 2]
Mass and charge balanced. Transport between compartments.

The same reaction in each source database:
- BiGG THRt2m (Threonine mitochondrial transport via proton symport): H+ [mitochondrion] + L-Threonine [mitochondrion] = H+ [cytosol] + L-Threonine [cytosol]
- BiGG THRt2r (L threonine reversible transport via proton symport): H+ [cytosol] + L-Threonine [cytosol] = H+ [extracellular] + L-Threonine [extracellular]
- BiGG THRt2rpp (L-threonine reversible transport via proton symport (periplasm)): H+ [cytosol] + L-Threonine [cytosol] = H+ [periplasm] + L-Threonine [periplasm]
- BiGG THRth (Amino acid transporter (thr-L), chloroplast): H+ [chloroplast] + L-Threonine [chloroplast] = H+ [cytosol] + L-Threonine [cytosol]
- MetaCyc TRANS-RXN-72 (L-threonine:proton symport): H+ [outside] + L-threonine [outside] <=> H+ [inside] + L-threonine [inside]
- Rhea 28883: L-threonine(in) + H(+)(in) = L-threonine(out) + H(+)(out)
- SABIO-RK 13940#1 (13940): H+ [inside] + Threonine [inside] <=> H+ [outside] + Threonine [outside]
- ModelSEED rxn05300 (TRANS-RXNBWI-115637.ce.maizeexp.THR_THR; Amino acid transporter (thr-L); General amino acid permease AGP1; L-threonine reversible transport via proton symport; L-threonine transport in via proton symport; L-threonine:proton symport; L-threoninereversibletransportviaprotonsymport; TRANS-RXN-72.cp; threonine transport via proton symport): H+ [outside] + L-Threonine [outside] = H+ [inside] + L-Threonine [inside]
- ModelSEED rxn09305 (TRANS-RXN-72.cp; Amino acid transporter (thr-L); General amino acid permease AGP1; L-threonine reversible transport via proton symport; L-threonine transport in via proton symport; L-threonine:proton symport; L-threoninereversibletransportviaprotonsymport; threonine transport via proton symport): H+ [outside] + L-Threonine [outside] = H+ [inside] + L-Threonine [inside]
- ModelSEED rxn09710 (threonine mitochondrial transport via proton symport; Amino acid transporter (thr-L); General amino acid permease AGP1; L-threonine reversible transport via proton symport; L-threonine transport in via proton symport; L-threonine:proton symport; L-threoninereversibletransportviaprotonsymport; THRt2m; TRANS-RXN-72.cp; threonine transport via proton symport): H+ [inside] + L-Threonine [inside] = H+ [outside] + L-Threonine [outside]
- ModelSEED rxn34410 (Amino acid transporter (thr-L), chloroplast; Amino acid transporter (thr-L); General amino acid permease AGP1; L-threonine reversible transport via proton symport; L-threonine transport in via proton symport; L-threonine:proton symport; L-threoninereversibletransportviaprotonsymport; R_THRth; TRANS-RXN-72.cp; threonine transport via proton symport): H+ [inside] + L-Threonine [inside] = H+ [outside] + L-Threonine [outside]
- VMH THRt2r: h [extracellular] + L-threonine [extracellular] => h [cytosol] + L-threonine [cytosol]
- VMH THRt2rpp: h [periplasm] + L-threonine [periplasm] => h [cytosol] + L-threonine [cytosol]
